# serine metabolism (PW002402)

Organism: Saccharomyces cerevisiae S288C
Source: YMDB

## Reactions of these enzymes among the pathway's metabolites
1. 3-Phosphoglyceric acid + NAD => NADH + hydron + Phosphohydroxypyruvic acid; enzyme: D-3-phosphoglycerate dehydrogenase 2 (SER33), D-3-phosphoglycerate dehydrogenase 1 (SER3)
2. Phosphohydroxypyruvic acid + L-Glutamic acid => Oxoglutaric acid + DL-O-Phosphoserine; enzyme: Phosphoserine aminotransferase (SER1)
3. DL-O-Phosphoserine + water => phosphate + L-Serine; enzyme: Phosphoserine phosphatase (SER2)
4. L-Serine + 5,6,7,8-Tetrahydrofolic acid <=> Glycine + water + 5,10-Methylene-THF; enzyme: Serine hydroxymethyltransferase, mitochondrial (SHM1)
5. 5,10-Methylene-THF + NADP => 5,10-Methenyltetrahydrofolic acid + NADPH; enzyme: C-1-tetrahydrofolate synthase, mitochondrial (MIS1)
6. 5,10-Methenyltetrahydrofolic acid + water => N10-Formyl-THF + hydron; enzyme: C-1-tetrahydrofolate synthase, mitochondrial (MIS1)
7. N10-Formyl-THF + ADP + phosphate => Adenosine triphosphate + Formic acid + Tetrahydrofolic acid; enzyme: C-1-tetrahydrofolate synthase, mitochondrial (MIS1)
8. L-Serine + Tetrahydrofolic acid => Water + Glycine + 5,10-Methylene-THF; enzyme: Serine hydroxymethyltransferase, cytosolic (SHM2), Serine hydroxymethyltransferase, mitochondrial (SHM1)
9. Glycine + Tetrahydrofolic acid => Ammonium + 5,10-Methylene-THF; enzyme: Aminomethyltransferase, mitochondrial (GCV1)
10. Adenosine triphosphate + 5,6,7,8-Tetrahydrofolic acid + Formic acid => N10-Formyl-THF + phosphate + ADP; enzyme: C-1-tetrahydrofolate synthase, mitochondrial (MIS1)
11. L-Serine => water + hydron + 2-aminoprop-2-enoate; enzyme: Catabolic L-serine/threonine dehydratase (CHA1)
12. L-Serine => Pyruvic acid + Ammonium; enzyme: Catabolic L-serine/threonine dehydratase (CHA1)
13. NAD + 3-phospho-D-glyceric acid => NADH + Phosphohydroxypyruvic acid + hydron; enzyme: D-3-phosphoglycerate dehydrogenase 2 (SER33), D-3-phosphoglycerate dehydrogenase 1 (SER3)

## Proteins
Serine hydroxymethyltransferase, cytosolic (SHM2, YLR058C, P37291); Serine hydroxymethyltransferase, mitochondrial (SHM1, YBR263W, P37292); D-3-phosphoglycerate dehydrogenase 2 (SER33, YIL074C, P40510); Catabolic L-serine/threonine dehydratase (CHA1, YCL064C, P25379); Phosphoserine aminotransferase (SER1, YOR184W, P33330); C-1-tetrahydrofolate synthase, mitochondrial (MIS1, YBR084W, P09440); Aminomethyltransferase, mitochondrial (GCV1, YDR019C, P48015); Phosphoserine phosphatase (SER2, YGR208W, P42941); D-3-phosphoglycerate dehydrogenase 1 (SER3, YER081W, P40054)

## Metabolites
Glycine; DL-O-Phosphoserine; N10-Formyl-THF; Adenosine triphosphate; NAD; L-Serine; Tetrahydrofolic acid; NADH; Oxoglutaric acid; Pyruvic acid; 5,10-Methenyltetrahydrofolic acid; 5,10-Methylene-THF; L-Glutamic acid; 3-Phosphoglyceric acid; Formic acid; Phosphohydroxypyruvic acid; Ammonium; NADPH; NADP; 5,6,7,8-Tetrahydrofolic acid; 10-Formyltetrahydrofolic acid; 3-phospho-D-glyceric acid; (6R)-5,10-methylenetetrahydrofolic acid; hydron; water; phosphate; ADP; 3-Phosphonatooxypyruvate(3-); 2-aminoprop-2-enoate; 2-iminopropanoate